Pathway figure: Proposed model: EGF triggers nuclear PI(4,5)P2 hydrolysis, local InsP3 production, and Ca2+ release into the nucleoplasm through intra-nuclear PLCD4, which mediates cell proliferation
Paper: Epidermal growth factor (EGF) triggers nuclear calcium signaling through the intranuclear phospholipase Cδ-4 (PLCδ4). Marcelo Coutinho de Miranda, et al. J Biol Chem. 2019 Nov 8;294(45):16650-16662. PMC6851314, F7

Caption: Proposed model: EGF triggers nuclear PI(4,5)P2 hydrolysis, local InsP3 production, and Ca2+ release into the nucleoplasm through intra-nuclear PLCδ4, which mediates cell proliferation. Scheme of the proposed EGF-induced nuclear Ca2+signaling pathway. Upon EGF binding EGFR is activated and initiates signal transducer cascades. EGFR is shuttled to the nucleus to induce downstream targets. PLCδ4 is a nuclear enzyme induced by EGF stimulus and leads to PI(4,5)P2 hydrolysis that generates InsP3 and DAG. InsP3 binds to InsP3R present on the inner nuclear envelope triggering Ca2+ release in the nucleoplasm. DAG can activate nuclear-resident PKCs. Ca2+ and PKCs can activate downstream targets which ultimately result in cell proliferation.
